MNXR205704: reaction in the MetaNetX namespace

Reaction: O-2,6-dimethylheptanoyl-(R)-carnitine [side 1] + (S)-carnitine [side 2] = O-2,6-dimethylheptanoyl-(R)-carnitine [side 2] + (S)-carnitine [side 1]
Mass and charge balanced. Transport between compartments.
Compounds:
- O-2,6-dimethylheptanoyl-(R)-carnitine (MNXM1103756; chebi:84843), C16H31NO4, charge 0, SMILES CC(C)CCCC(C)C(=O)O[C@H](CC(=O)[O-])C[N+](C)(C)C
- (S)-carnitine (MNXM1105736; chebi:11060), C7H15NO3, charge 0, SMILES C[N+](C)(C)C[C@@H](O)CC(=O)[O-]

The same reaction in each source database:
- VMH HMR_8418: L-Carnitine [mitochondrion] + 2,6 dimethylheptanoyl carnitine [cytosol] => L-Carnitine [cytosol] + 2,6 dimethylheptanoyl carnitine [mitochondrion]
